Organism: Mus musculus
Assembly: Heterooctomer

Components:
- Nploc4 (Nuclear protein localization protein 4 homolog, UniProt P60670), 1 copy
- Ufd1 (Ubiquitin recognition factor in ER-associated degradation protein 1, UniProt P70362), 1 copy
- Vcp (Transitional endoplasmic reticulum ATPase, UniProt Q01853), 6 copies

Comment: Evidence originates from a mixed species complex formed of Vcp(mouse):Nploc4(rat):Ufd1l(mouse). However, Nploc4 in rat is identical to mouse.
EC: 3.6.4.8
Rhea reactions: RHEA:13065
PDB structures: 2PJH
EMDB maps: 2014, 2015, 2016
Evidence: biological system reconstruction evidence by experimental evidence from mixed species used in manual assertion (ECO:0005543); emdb:2013
References: PMID 17202270, PMID 22232657, PMID 10811609, PMID 11740563, PMID 23226521, PMID 12847084

Complex: Vcp-Npl4-Ufd1 AAA ATPase complex
Complex Portal accession: CPX-136

A type II AAA ATPase that is involved in the dislocation/extraction step of retrotranslocation of misfolded proteins from the endoplasmic reticulum (ER) into the cytosol where they are polyubiquitinated and degraded by the proteasome as part of the ER-associated protein degradation (ERAD) pathway. The AAA+ ATPase VCP is essential to a wide range of cellular functions which are regulated by ubiquitination, extracting its substrate proteins from cellular structures or multiprotein complexes in an ATP hydrolysis-dependent process. Substrate-recruiting components determine the specificity of each complex.

Properties: The AAA+ ATPase VCP is essential to a wide range of cellular functions which are regulated by ubiquitination, extracting its substrate proteins from cellular structures or multiprotein complexes in an ATP hydrolysis-dependent process. Substrate-recruiting components determine the specificity of each complex.. Nploc4 and Ufd1l form an adaptor/cofactor sub-complex called "UN" which subsequently binds Vcp. Six Vcp protomers form a homohexamer with two planar ATPase rings stacked on top of each other In the 6:1:1 stoichiometry, the UN subcomplex adaptor can adopt either a single-binding-site or a two-binding-site conformation relative to the Vcp hexamer ring, displaying either two or one p97 N-terminal domain interactions respectively. The Vcp-Nploc4-Ufd1l complex adopts multiple conformations upon nucleotide binding. It is unclear whether 1 or 3 UN subcomplexes bind to the Vcp hexamer. MW ~623 kDa

Gene Ontology: retrograde protein transport, ER to cytosol (GO:0030970); VCP-NPL4-UFD1 AAA ATPase complex (GO:0034098); ribonucleotide binding (GO:0032553); polyubiquitin binding (GO:0031593); ERAD pathway (GO:0036503)